Organism: Mammalia
Source: CORUM 5.0

Subunits:
EPM2A
NHLRC1
STUB1

Complex: EPM2A-NHLRC1-STUB1 complex